Organism: Pseudoalteromonas translucida (strain TAC 125)

Sub-pathway: protein N(6)-(lipoyl)lysine from octanoyl-[acyl-carrier-protein]
Step 1 of 2: Octanoyltransferase, gene lipB (PSHAa1020), UniProt Q3IJ80, EC 2.3.1.181
  octanoyl-[ACP] + L-lysyl-[protein] = N(6)-octanoyl-L-lysyl-[protein] + holo-[ACP] + H(+) [RHEA:17665]
  Location: Cytoplasm
  Evidence for the pathway: by sequence model
Step 2 of 2: Lipoyl synthase, gene lipA (PSHAa1019), UniProt Q3IJ81, EC 2.8.1.8
  [[Fe-S] cluster scaffold protein carrying a second [4Fe-4S](2+) cluster] + N(6)-octanoyl-L-lysyl-[protein] + 2 oxidized [2Fe-2S]-[ferredoxin] + 2 S-adenosyl-L-methionine + 4 H(+) = [[Fe-S] cluster scaffold protein] + N(6)-[(R)-dihydrolipoyl]-L-lysyl-[protein] + 4 Fe(3+) + 2 hydrogen sulfide + 2 5'-deoxyadenosine + 2 L-methionine + 2 reduced [2Fe-2S]-[ferredoxin] [RHEA:16585]
  Cofactors: [4Fe-4S] cluster
  Location: Cytoplasm
  Function: Catalyzes the radical-mediated insertion of two sulfur atoms into the C-6 and C-8 positions of the octanoyl moiety bound to the lipoyl domains of lipoate-dependent enzymes, thereby converting the octanoylated domains into lipoylated derivatives.
  Evidence for the pathway: by sequence model

Pathway: protein lipoylation via endogenous pathway (protein modification) in Pseudoalteromonas translucida (strain TAC 125).
